Reaction: menaquinone-7 [side 1] = menaquinone-7 [side 2]
Mass and charge balanced. Transport between compartments.
Compounds:
- menaquinone-7 (MNXM12236; chebi:44245), C46H64O2, charge 0, SMILES CC(C)=CCC/C(C)=C/CC/C(C)=C/CC/C(C)=C/CC/C(C)=C/CC/C(C)=C/CC/C(C)=C/CC1=C(C)C(=O)C2=CC=CC=C2C1=O

The same reaction in each source database:
- BiGG: Menaquinone 7 C46H64O2 [model boundary] = Menaquinone 7 C46H64O2 [cytosol]
- BiGG: Menaquinone 7 C46H64O2 [model boundary] = Menaquinone 7 C46H64O2 [extracellular]
- BiGG: Menaquinone 7 C46H64O2 [extracellular] = Menaquinone 7 C46H64O2 [cytosol]
- ModelSEED: Menaquinone 7 [outside] = Menaquinone 7 [inside]
- VMH: Menaquinone 7 [cytosol] => Menaquinone 7 [extracellular]
- VMH: Menaquinone 7 [extracellular] => Menaquinone 7 [cytosol]
- VMH: Menaquinone 7 [periplasm] => Menaquinone 7 [cytosol]
- VMH: Menaquinone 7 [cytosol] => Menaquinone 7 [periplasm]
- VMH: Menaquinone 7 [extracellular] => Menaquinone 7 [periplasm]

Names: Demand for Menaquinone-7; Exchange of Menaquinone 7; Menaquinone Secretion/ Uptake (Menaquinone 7); Menaquinone transport; MLN7t

Source identifiers: BiGG DM_mqn7_c, BiGG EX_mqn7_e, BiGG MK7t, ModelSEED rxn12664, VMH MK7t, VMH MK7te, VMH MK7tepp, VMH MK7tpp, VMH MQN7te, VMH MQN7tepp, VMH MQN7tex
MetaNetX MNXR137148
